Regulon: CopR regulon
Organism: Streptococcus thermophilus CNRZ1066
Source: RegPrecise 3
Regulator type: Transcription factor
Regulation mode: repressor
Size: 3 genes in 1 operons
Method: comparative genomics reconstruction; positions are relative to the first gene's start codon
Biological process: Copper homeostasis
Effector: Copper ion, (Cu2+)
Regulator family: CopY
Regulator locus tag: str1586
Regulog: CopR - Streptococcaceae

Regulated operons:
Operon copR-copA-copZ
  Sites: AAATCTATAAATGTAGATAA at -100 (score 5.3); AAATCTACAAATGTAAACAA at -46 (score 5.9)
  copR (str1586): Copper transport transcriptional regulator CopR, CopY family
  copA (str1585): Copper-translocating P-type ATPase (EC 3.6.3.4)
  copZ (str1584): Copper chaperone
